gamma-Aminobutyric Acid
Caenorhabditis elegans, Comparative Toxicogenomics Database, MeSH D005680

Gamma-Aminobutyric Acid binds to protein:
- exp-1 (PMID 14555952)

Gamma-Aminobutyric Acid affects the activity of protein:
- unc-49 (PMID 24743647)

Interactions in context:
- UNC-25 gene mutant form results in decreased chemical synthesis of gamma-Aminobutyric Acid (PMID 36029931)
- UNC-25 protein results in increased chemical synthesis of gamma-Aminobutyric Acid (PMID 15723795, 9880574)
- UNC-46 protein affects the secretion of gamma-Aminobutyric Acid (PMID 15723795)
- UNC-46 protein results in increased secretion of gamma-Aminobutyric Acid (PMID 15723795)
- UNC-47 protein affects the transport of gamma-Aminobutyric Acid (PMID 15723795)

Effects on cell and tissue processes:
- [lead nitrate affects gamma-aminobutyric acid metabolic process] which results in decreased abundance of gamma-Aminobutyric Acid, in Body Regions (PMID 31862286)
- [Valproic Acid affects gamma-aminobutyric acid metabolic process] which results in decreased abundance of gamma-Aminobutyric Acid, in Body Regions (PMID 31862286)
- [lead nitrate affects neurotransmitter biosynthetic process] which results in decreased abundance of gamma-Aminobutyric Acid, in Body Regions (PMID 31862286)
- [Valproic Acid affects neurotransmitter biosynthetic process] which results in decreased abundance of gamma-Aminobutyric Acid, in Body Regions (PMID 31862286)
